Possible Homo sapiens genes, matched automatically to the figure's text: WDTC1

Caption: Proposed pathway of cobalamin-dependent 1,2-PD metabolism in L. reuteri. Metabolic endpoints are underlined; asterisks indicate metabolic intermediates retained within the metabolosome.
Paper: Lactobacillus reuteri DSM 20016 Produces Cobalamin-Dependent Diol Dehydratase in Metabolosomes and Metabolizes 1,2-Propanediol by Disproportionation . Dinesh Diraviam Sriramulu, et al. J Bacteriol. 2008 Jul;190(13):4559-4567. PMC2446795, F7
Pathway figure: Proposed pathway of cobalamin-dependent 1,2-PD metabolism in L
